A lipid-related gene of Rattus norvegicus (LIPID MAPS Proteome Database).

Reactome pathways: Arachidonic acid metabolism; Bile acid and bile salt metabolism; Disease; Diseases associated with visual transduction; Metabolism; Metabolism of lipids and lipoproteins; Retinoid metabolism and transport; Signal Transduction; Synthesis of bile acids and bile salts; Synthesis of bile acids and bile salts via 24-hydroxycholesterol; Synthesis of bile acids and bile salts via 27-hydroxycholesterol; Synthesis of bile acids and bile salts via 7alpha-hydroxycholesterol; Synthesis of Prostaglandins (PG) and Thromboxanes (TX); Visual phototransduction
GO function: oxidoreductase activity (IEA)
Domains: Aldo/keto reductase; Aldo/keto reductase, conserved site; Aldo/keto reductase subgroup; NADP-dependent oxidoreductase domain

The entry described above is Akr1c13, aldo-keto reductase family 1, member C13 (Rattus norvegicus).